Pathway: protoheme biosynthesis
Organism: Lactococcus lactis subsp. cremoris (strain MG1363)

Class: Porphyrin-containing compound metabolism

Member: Coproporphyrin III ferrochelatase, gene cpfC (llmg_0934), UniProt A2RJS3, EC 4.99.1.9
  coproporphyrin III + Fe(2+) => Fe-coproporphyrin III + 2 H(+) [RHEA:49572]
  Location: Cytoplasm
  Function: Involved in coproporphyrin-dependent heme b biosynthesis. Catalyzes the insertion of ferrous iron into coproporphyrin III to form Fe-coproporphyrin III.
  Evidence for the pathway: by sequence model
